Organism: Ips pini (Pine engraver beetle)

Member: Geranyl diphosphate synthase, gene GPPS, UniProt Q58GE8, EC 2.5.1.1
  isopentenyl diphosphate + dimethylallyl diphosphate => (2E)-geranyl diphosphate + diphosphate [RHEA:22408] PMID:15983375
  Cofactors: Mg(2+)
  Evidence for the pathway: experimental (PMID:15983375)

Pathway: Pheromone biosynthesis in Ips pini (Pine engraver beetle).
